Candesartan (cpd04644) in ModelSEED biochemistry

formula C24H20N6O3, charge 0, mass 439.0

Synonyms: 2-ethoxy-1-{[2'-(tetrazol-1-id-5-yl)[biphenyl]-4-yl]methyl}-1H-benzimidazole-7-carboxylate

KEGG C07468; ChEBI 149509

Formed in:
- UDP + 2 H+ + candesartan O-beta-D-glucuronoside => UDPglucuronate + Candesartan (rxn55521)
Consumed in:
- UDPglucuronate + Candesartan <=> UDP + 2 H+ + candesartan-2-N-beta-D-glucuronide (rxn55522)